Pathway figure: Determinants regulating Toxoplasma gondii bradyzoite development
Paper: The determinants regulating Toxoplasma gondii bradyzoite development. Ming Pan, et al. Front Microbiol. 2022;13:1027073. PMC9691885, F1
Candidate Homo sapiens genes, from OCR of the figure and alias matching: ENO2, CST1, ENO1

Caption: Comparisons of T. gondii acute stage and chronic stage in intermediate hosts. (A) Characteristics of tachyzoites and bradyzoites. In intermediate hosts, the rapidly dividing tachyzoites and slowly growing bradyzoites differ in many characteristics, including (i) stage-specific markers; (ii) metabolism; (iii) translational control; and (iv) tropism. (i) The stage-specific proteins contain SAGs and HSPs as well as some membrane-associated proteins exported to PV membrane (ROPs and GRAs) and cyst wall (CSTs and MCPs). (ii) Central carbon metabolism (the glycolytic pathway and the tricarboxylic acid cycle) and gluconeogenesis allow intracellular tachyzoites to survive promiscuously. However, bradyzoites lack a functional TCA cycle and respiratory chain but accumulate abundant polysaccharide–AG in the cytoplasm. (iii) The eIF2α phosphorylation regulated by TgIF2K-A and TgIF2K-B leads to the reprogramming of the transcriptome and initiation and maintenance of parasite latency. TgIF2K-C and TgIF2K-D have been reported to protect tachyzoite against amino acid starvation. (iv) The tachyzoites can infect almost all nucleated cells especially fibroblasts, and hijack monocytes and DCs to promote their systemic dissemination. These tachyzoites can spontaneously differentiate into bradyzoites, forming semi-dormant cysts in brain cells (neurons) and muscle cells (SkMCs). (B) The proliferation and immune evasion of parasites. In tachyzoite, ROPs and GRAs secreted from rhoptries and dense granules contribute to the formation of PVM and IVN. Meanwhile, IST-dependent suppression of interferon signaling and ROP18 virulence complex (ROP18/ROP5/ROP17/GRA7/GRA60)- dependent phosphorylation of IRGs contribute to parasite evasion from immune-mediated destruction. Bradyzoites within the cyst are encapsulated by the cyst wall (the components include CSTs, MCPs, etc.). The cyst wall is organized into dense and loose layers, and tubules and vesicles are present in an ICN of the cyst matrix, linking bradyzoites together and connecting bradyzoites to the cyst wall. The cyst matrix protein MAG2 interacts with the ICN and GRAs and contributes to the maturation of the cyst matrix. In addition, IST, NSM, and MAG1 act as T. gondii immunomodulatory effectors to prevent host cell death and counteract the host immune responses.
